Automatic matches of the figure's words to Homo sapiens gene names (unchecked): TLR4, LBP, CD14, MYD88, TIRAP, IRAK1, IRAK4, TRAF6, TRAF3, TAB2, TAB3, TBK1, IRF3
Automatic matches of the figure's words to Mus musculus gene names (unchecked): Tlr4, Lbp, Cd14, Myd88, Tirap, Irak1, Irak4, Traf6, Traf3, Tab2, Tab3, Tbk1, Irf3

Caption: TLR4 signaling via MyD88-dependent and independent pathway to activate NFkB related target genes: Upon stimulation of myeloid differentiation primary response protein 88 (MyD88) dependent pathway involves the activation of MyD88 which recruits IL-1 receptor-associated kinase-4 (IRAK-4). IRAK-4 phosphorylates IRAK-1 and allows tumor necrosis factor receptor associated factor 6 (TRAF6) to associate with IRAK1. IRAK1/TRAF6 then activates TAK1, TAB1, and TAB2. The TRAF6, TAK1, TAB1, and TAB2 forms a larger complex with ubiquitin-conjugating enzyme E32 variant 1 isoform A (Ubc13) and Uev1A which activates TAK1. Polyubiquitin chain is then removed by A20 and conserved cylindromatosis (CYLD). Activated TAK1 phosphorylates the IKK complex (IKKα. IKKβ and IKKγ) ultimately resulting in the translocation of nuclear factor-κB (NF-κB) into the nucleus, resulting in the transcription of proinflammatory cytokines. MyD88 independent pathway involves TIR-domain-containing adapter-inducing interferon-β (TRIF) leading to the activation of TNF receptor associated factor 3 (TRAF3) and the translocation of interferon regulatory factor 3 (IRF3) to the nucleus leading to IFNB gene transcription. Image made using BioRender.
Paper: Role of Metabolic Endotoxemia in Systemic Inflammation and Potential Interventions. Shireen Mohammad, et al. Front Immunol. 2020;11:594150. PMC7829348, F2
Pathway figure: Role of Metabolic Endotoxemia in Systemic Inflammation and Potential Interventions
